Curated chemical-gene interactions, Comparative Toxicogenomics Database
Organism: Homo sapiens

Interactions in context:
- the compound binds to and results in decreased activity of CYP1B1 protein (PMID 19563207)

Compound: 4-ethynylpyrene (MeSH C535035)
